Cholesterol associated changes in cancer cells and available therapeutic targets
Influence of cholesterol on cancer progression and therapy. Shyamananda Singh Mayengbam, et al. Transl Oncol. 2021 Jun;14(6):101043. PMC8010885, F6

Schematic representation of cholesterol associated changes in cancer cells and available therapeutic targets. (A) Role of cholesterol in stemness, ROS generation, intestinal inflammation, migration, sphere formation, activation of different signaling molecules, increased angiogenesis, imparting chemo and radioresistance as well as reprogramming of cancer-associated immune cells. (B) Conversion of blood cholesterol to oxycholesterol, through enzymatic or radical oxidation. (C) Different mode of cholesterol uptake; pathway associated with altered cholesterol biosynthesis and storage of cholesterol along with different agents targeting cholesterol metabolism for treatment.

Possible Homo sapiens genes, matched automatically to the figure's text: LDLR, ABCG1, NPC1L1, ABCA1
Possible Mus musculus genes, matched automatically to the figure's text: Ldlr, Abcg1, Pt, Npc1l1, Abca1, fa
